Pathway figure: TRAIL signaling pathway
Paper: On the TRAIL to successful cancer therapy? Predicting and counteracting resistance against TRAIL-based therapeutics. Lina Y. Dimberg, et al. Oncogene. ;32(11):1341-1350. PMC4502956, F1
Possible Homo sapiens genes, matched automatically to the figure's text: CASP8, BID, BCL2, MCL1, CASP6, CASP7, CASP3, CASP9, BAX, APAF1, XIAP, FADD

Caption: The TRAIL signaling pathway. The TRAIL ligand binds to functional receptors DR4 and DR5 and non-signaling receptors OPG (not shown), DcR1 and DcR2. Binding of TRAIL ligand or receptor-specific agonistic antibodies to DR4 and DR5 induces trimerization of the receptors. The cytoplasmic part of the DR4 and DR5 receptors contain death domains (DD) that enable recruitment of Fas associated protein with death domain (FADD) and procaspase 8 (proCASP8), enabling cleavage and activation of proCASP8 to its active form caspase 8 (CASP8). CASP8 activates downstream effector caspases both directly and, in some cells, through activation of the mitochondrial apoptosis pathway through BID cleavage. Once activated, effector caspases cleave downstream substrates and induce DNA fragmentation, ultimately leading to apoptosis. For additional details, please refer to the text.
